Caption: A. PCA results for gene expression in the p53 signaling pathway gene set at 24 h [red, 5 GTX; blue, 7 NGTX]. B. PCA results for gene expression in the bladder cancer gene set at 48 h [red, 5 GTX; blue, 7 NGTX].
Paper: Investigating the Different Mechanisms of Genotoxic and Non-Genotoxic Carcinogens by a Gene Set Analysis. Won Jun Lee, et al. PLoS One. 2014;9(1):e86700. PMC3908933, F3
Pathway figure: Investigating the Different Mechanisms of Genotoxic and Non-Genotoxic Carcinogens by a Gene Set Analysis
